Kinetic measurements of one enzymatic reaction
Escherichia coli: phosphoenolpyruvate---glycerone phosphotransferase (EC 2.7.1.121), dhaK (P76015). Source: Phosphoenolpyruvate- and ATP-dependent dihydroxyacetone kinases: covalent substrate-binding and kinetic mechanism (PMID 15476397).
  - forward direction

Reaction: Dihydroxyacetone + Hydroxyacetone + DhaK <-> Enzyme-ligand complex (SABIO-RK)